Relations of Homo sapiens LIPE in HumanCyc, through Pathway Commons
Pathway Commons derived these pairs by rule from the database's reactions. Any PMIDs belong to those reactions, and may not test the pair.

LIPE catalyses a step that follows the step catalysed by DGAT1 [PMID 8812477]; DGAT2 [PMID 8812477]; LCAT [PMID 8812477]; MOGAT1 [PMID 8812477]; MOGAT3 [PMID 8812477]; PLCB1 [PMID 8812477]; PLCB2 [PMID 1644792, 8812477]; PLCB3 [PMID 8812477]; PLCB4 [PMID 8812477]; PLCD1 [PMID 8812477, 9588182]; PLCD3 [PMID 8812477]; PLCD4 [PMID 8812477]; PLCE1 [PMID 8812477, 11022047]; PLCG1 [PMID 8812477]; PLCG2 [PMID 8812477, 12181444, 12359094]; PLCH1 [PMID 8812477]; PLCH2 [PMID 8812477]; PLCZ1 [PMID 8812477]; PLPP1 [PMID 8812477]; PLPP2 [PMID 8812477]; PLPP3 [PMID 8812477]; PLPP4 [PMID 8812477, 17590538]; PLPPR2 [PMID 8812477]; PLPPR3 [PMID 8812477]; PLPPR4 [PMID 8812477].
LIPE catalyses a step that follows the step catalysed by SAMD8 [PMID 8812477]; SGMS1 [PMID 8812477, 17449912]; SGMS2 [PMID 8812477].
LIPE catalyses a step that precedes the step catalysed by AGK [PMID 8812477]; CEPT1 [PMID 8812477, 10191259]; DGAT1 [PMID 8812477]; DGAT2 [PMID 8812477]; DGKA [PMID 8812477]; DGKB [PMID 8812477]; DGKD [PMID 8812477]; DGKE [PMID 8812477]; DGKG [PMID 8812477]; DGKH [PMID 8812477]; DGKI [PMID 8812477]; DGKK [PMID 8812477]; DGKQ [PMID 8812477]; DGKZ [PMID 8812477]; GK [PMID 8812477, 9719371]; GK2 [PMID 8812477]; GK3 [PMID 8812477]; GK5 [PMID 8812477]; LCAT [PMID 8812477]; MOGAT1 [PMID 8812477]; MOGAT2 [PMID 8812477]; MOGAT3 [PMID 8812477]; SELENOI [PMID 8812477, 17132865].
LIPE controls consumption of steroid ester [PMID 8812477].
LIPE controls production of sterol [PMID 8812477].